RHEA:75719: CoA-disulfide + H2O = 4'-phosphopantetheinyl-CoA disulfide + adenosine 3',5'-bisphosphate + 2 H(+)

Left side:
- CoA-disulfide [CoA-disulfide(8−)]: CHEBI:62209; formula C42H62N14O32P6S2, charge -8; SMILES CC(C)(COP(=O)([O-])OP(=O)([O-])OC[C@H]1O[C@@H](n2cnc3c(N)ncnc32)[C@H](O)[C@@H]1OP(=O)([O-])[O-])[C@@H](O)C(=O)NCCC(=O)NCCSSCCNC(=O)CCNC(=O)[C@H](O)C(C)(C)COP(=O)([O-])OP(=O)([O-])OC[C@H]1O[C@@H](n2cnc3c(N)ncnc32)[C@H](O)[C@@H]1OP(=O)([O-])[O-]
- H2O [water]: CHEBI:15377; formula H2O, charge 0; SMILES O
Right side:
- 4'-phosphopantetheinyl-CoA disulfide [4'-phosphopantetheinyl-CoA disulfide(6−)]: CHEBI:194444; formula C32H51N9O23P4S2, charge -6; SMILES CC(C)(COP(=O)([O-])[O-])[C@@H](O)C(=O)NCCC(=O)NCCSSCCNC(=O)CCNC(=O)[C@H](O)C(C)(C)COP(=O)([O-])OP(=O)([O-])OC[C@H]1O[C@@H](n2cnc3c(N)ncnc32)[C@H](O)[C@@H]1OP(=O)([O-])[O-]
- adenosine 3',5'-bisphosphate [adenosine 3',5'-bismonophosphate(4−)]: CHEBI:58343; formula C10H11N5O10P2, charge -4; SMILES Nc1ncnc2c1ncn2[C@@H]1O[C@H](COP(=O)([O-])[O-])[C@@H](OP(=O)([O-])[O-])[C@H]1O
- 2 x H(+) [hydron]: CHEBI:15378; formula H, charge 1; SMILES [H+]
Reaction SMILES (left to right): CC(C)(COP(=O)([O-])OP(=O)([O-])OC[C@H]1O[C@@H](N2C=NC3=C2N=CN=C3N)[C@H](O)[C@@H]1OP(=O)([O-])[O-])[C@@H](O)C(=O)NCCC(=O)NCCSSCCNC(=O)CCNC(=O)[C@H](O)C(C)(C)COP(=O)([O-])OP(=O)([O-])OC[C@H]1O[C@@H](N2C=NC3=C2N=CN=C3N)[C@H](O)[C@@H]1OP(=O)([O-])[O-].[H]O[H]>>CC(C)(COP(=O)([O-])[O-])[C@@H](O)C(=O)NCCC(=O)NCCSSCCNC(=O)CCNC(=O)[C@H](O)C(C)(C)COP(=O)([O-])OP(=O)([O-])OC[C@H]1O[C@@H](N2C=NC3=C2N=CN=C3N)[C@H](O)[C@@H]1OP(=O)([O-])[O-].NC1=NC=NC2=C1N=CN2[C@@H]1O[C@H](COP(=O)([O-])[O-])[C@@H](OP(=O)([O-])[O-])[C@H]1O.[H+].[H+]
Status: approved, chemically balanced.

Enzymes curated in Swiss-Prot (1 proteins, 1 organisms):
- Saccharomyces cerevisiae (strain ATCC 204508 / S288c) (Baker's yeast): PCD1, Peroxisomal coenzyme A diphosphatase 1, peroxisomal (Q12524; physiological direction left-to-right; experimental; PMID:10922370)

Literature: PMID:10922370
